Left side:
- L-alanyl-L-aspartate [Ala-Asp(1−)] (outside): CHEBI:74363; formula C7H11N2O5, charge -1; SMILES C[C@H]([NH3+])C(=O)N[C@@H](CC(=O)[O-])C(=O)[O-]
- 2 x H(+) [hydron] (outside): CHEBI:15378; formula H, charge 1; SMILES [H+]
Right side:
- L-alanyl-L-aspartate [Ala-Asp(1−)] (inside): CHEBI:74363; formula C7H11N2O5, charge -1; SMILES C[C@H]([NH3+])C(=O)N[C@@H](CC(=O)[O-])C(=O)[O-]
- 2 x H(+) [hydron] (inside): CHEBI:15378; formula H, charge 1; SMILES [H+]
Reaction SMILES (left to right): C[C@H]([NH3+])C(=O)N[C@@H](CC(=O)[O-])C(=O)[O-].[H+].[H+]>>C[C@H]([NH3+])C(=O)N[C@@H](CC(=O)[O-])C(=O)[O-].[H+].[H+]
Status: approved, transport across a membrane, chemically balanced.

Enzymes curated in Swiss-Prot (5 proteins, 5 organisms):
- Homo sapiens (Human): SLC15A1, Solute carrier family 15 member 1 (P46059; physiological direction left-to-right; experimental; PMID:8914574)
- Oryctolagus cuniculus (Rabbit): SLC15A1, Solute carrier family 15 member 1 (P36836; physiological direction left-to-right; experimental; PMID:8139693, PMID:9051570)
- Canis lupus familiaris (Dog) (Canis familiaris): SLC15A1, Solute carrier family 15 member 1 (Q8WMX5; physiological direction left-to-right; by similarity)
- Mus musculus (Mouse): Slc15a1, Solute carrier family 15 member 1 (Q9JIP7; physiological direction left-to-right; by similarity)
- Rattus norvegicus (Rat): Slc15a1, Solute carrier family 15 member 1 (P51574; physiological direction left-to-right; by similarity)

Literature: PMID:8139693, PMID:9051570

These participants make up RHEA:71695: L-alanyl-L-aspartate(out) + 2 H(+)(out) = L-alanyl-L-aspartate(in) + 2 H(+)(in)
